Smallbone2013 - Yeast metabolic model with linlog rate law (BioModels BIOMD0000000471): Phenylalanine, tyrosine and tryptophan biosynthesis
Organism: Saccharomyces cerevisiae S288C
16 reactions.
The model assigns no subsystems; reactions are grouped by the KEGG pathway of their KEGG reaction, so a group may be only a fragment of its pathway.

reaction | equation | compartment | EC | gene rule | PMID
r_0020: 2-deoxy-D-arabino-heptulosonate 7-phosphate synthetase | D-erythrose 4-phosphate + phosphoenolpyruvate ⇌ 7-phospho-2-dehydro-3-deoxy-D-arabino-heptonic acid + phosphate | cell | - | - | -
r_0040: 3-dehydroquinate synthase | 7-phospho-2-dehydro-3-deoxy-D-arabino-heptonic acid ⇌ 3-dehydroquinate + phosphate | cell | - | - | -
r_0039: 3-dehydroquinate dehydratase | 3-dehydroquinate ⇌ 3-dehydroshikimate | cell | - | - | -
r_0996: shikimate dehydrogenase | 3-dehydroshikimate + NADPH ⇌ NADP(+) + shikimate | cell | - | - | -
r_0939: prephenate dehydrogenase (NADP) | NADP(+) + prephenate ⇌ 3-(4-hydroxyphenyl)pyruvate + CO2 + NADPH | cell | - | - | -
r_1063: tyrosine transaminase | 3-(4-hydroxyphenyl)pyruvate + L-glutamate ⇌ 2-oxoglutarate + L-tyrosine | cell | - | - | -
r_0851: phenylalanine transaminase | keto-phenylpyruvate + L-glutamate ⇌ 2-oxoglutarate + L-phenylalanine | cell | - | - | -
r_0997: shikimate kinase | ATP + shikimate ⇌ 3-phosphoshikimic acid + ADP | cell | - | - | -
r_0065: 3-phosphoshikimate 1-carboxyvinyltransferase | 3-phosphoshikimic acid + phosphoenolpyruvate ⇌ 5-O-(1-carboxyvinyl)-3-phosphoshikimic acid + phosphate | cell | - | - | -
r_0279: chorismate synthase | 5-O-(1-carboxyvinyl)-3-phosphoshikimic acid ⇌ chorismate + phosphate | cell | - | - | -
r_0203: anthranilate synthase | chorismate + L-glutamine ⇌ anthranilate + L-glutamate + pyruvate | cell | - | - | -
r_0202: anthranilate phosphoribosyltransferase | anthranilate + PRPP ⇌ diphosphate + N-(5-phospho-beta-D-ribosyl)anthranilate | cell | - | - | -
r_0913: phosphoribosylanthranilate isomerase | N-(5-phospho-beta-D-ribosyl)anthranilate ⇌ 1-(2-carboxyphenylamino)-1-deoxy-D-ribulose 5-phosphate | cell | - | - | -
r_0566: indole-3-glycerol-phosphate synthase | 1-(2-carboxyphenylamino)-1-deoxy-D-ribulose 5-phosphate ⇌ 1-C-(indol-3-yl)glycerol 3-phosphate + CO2 | cell | - | - | -
r_0278: chorismate mutase | chorismate ⇌ prephenate | cell | - | - | -
r_0938: prephenate dehydratase | prephenate ⇌ CO2 + keto-phenylpyruvate | cell | - | - | -